1-16:0-2-18:2-phosphatidylserine (cpd25182) in ModelSEED biochemistry

formula C40H73NO10P, charge -1, mass 759.0; SMILES CCCCC/C=C\C/C=C\CCCCCCCC(=O)O[C@H](COC(=O)CCCCCCCCCCCCCCC)COP(=O)([O-])OC[C@H]([NH3+])C(=O)[O-]; InChIKey ZGNVQERQNSXHHO-AOGDOVIASA-M

Synonyms: (2S,8R,18Z,21Z)-2-azaniumyl-5-oxido-10-oxo-8-[(hexadecanoyloxy)methyl]-4,6,9-trioxa-5-phosphaheptacosa-18,21-dien-1-oate 5-oxide; 1-C16:0-2-C18:2(omega-6)-phosphatidylserine(1-); 1-hexadecanoyl-2-(9Z,12Z)-octadecadienoyl-sn-glycero-3-phosphoserine(1-); 1-hexadecanoyl-2-(9Z,12Z-octadecadienoyl)-sn-glycero-3-phospho-L-serine; 1-hexadecanoyl-2-(9Z,12Z-octadecadienoyl)-sn-glycero-3-phosphoserine; 16:0-18:2-PS; phosphatidyl-L-serine (1-16:0-2-18:2)

MetaCyc CPD-8333; ChEBI 75031

Formed in:
- H2O [inside] + ATP [inside] + 1-16:0-2-18:2-phosphatidylserine [inside] => ADP [inside] + Phosphate [inside] + H+ [inside] + 1-16:0-2-18:2-phosphatidylserine [outside] (rxn18270, EC 3.6.3.1)
- L-Serine + 1-16:0-2-18:2-phosphatidylethanolamine <=> Aminoethanol + 1-16:0-2-18:2-phosphatidylserine (rxn23678, EC 2.7.8.29)
- Linoleoyl-CoA + 1-hexadecanoyl-sn-glycero-3-phospho-L-serine <=> CoA + 1-16:0-2-18:2-phosphatidylserine (rxn50673)
Consumed in:
- H+ + 1-16:0-2-18:2-phosphatidylserine => CO2 + 1-16:0-2-18:2-phosphatidylethanolamine (rxn36961, EC 4.1.1.65)